Relations of Homo sapiens FBXL22 in Comparative Toxicogenomics Database, through Pathway Commons
This database curates links between chemicals and genes. Its gene-to-gene pairs are inferred by rule, often only because both genes are linked to the same chemical, so the cited papers may not show a direct effect.

FBXL22 is affected by CGP 52608 [PMID 28238834]; Delta(9)-tetrahydrocannabinol [PMID 18163980]; aflatoxin B1 [PMID 27153756, 30157460]; benzo[a]pyrene [PMID 27901495]; butanal [PMID 26079696]; doxorubicin [PMID 29803840]; ozone [PMID 35430440]; sunitinib [PMID 31533062]; triclosan [PMID 30510588]; triphenyl phosphate [PMID 28934090].
FBXL22 is in a complex with RORA.